pre-alpha-onocerin mutase (cyclizing, alpha-onocerin-forming)
KEGG reaction R11868

## Equation
Pre-alpha-onocerin <=> alpha-Onocerin

## Compounds
- Pre-alpha-onocerin (C21733, C30H50O2)
- alpha-Onocerin (C21734)

## Enzymes
- alpha-onocerin synthase (EC 5.4.99.66)

## Cross-references
- RHEA: 54671
